MNXR195812: R05224

Reaction: Hydrogenobyrinate diamide (MNXM1370921) + 2 H(+) (MNXM1) + 2 ADP (MNXM40333) + 2 L-glutamate (MNXM741173) + 2 phosphate (MNXM9) = Hydrogenobyrinate (MNXM1371093) + 2 L-glutamine (MNXM37) + 2 ATP (MNXM3) + 2 H2O (WATER)
Mass and charge balanced.
EC numbers: 6.3.5.9 (hydrogenobyrinic acid a,c-diamide synthase (glutamine-hydrolyzing))

The same reaction in each source database:
- ModelSEED rxn06887 (R05224; CobB; cobyrinicacid a,c-diamide synthase; hydrogenobyrinic acid a,c-diamide synthase (glutamine-hydrolysing); hydrogenobyrinic-acid:L-glutamine amido-ligase (AMP-forming)): 2 H2O + 2 ATP + 2 L-Glutamine + Hydrogenobyrinate = 2 ADP + 2 Phosphate + 2 L-Glutamate + 2 H+ + Hydrogenobyrinate diamide
